EC 1.2.1.44: cinnamoyl-CoA reductase (BRENDA) (part 3 of 5)
Reaction: cinnamaldehyde + CoA + NADP+ = cinnamoyl-CoA + NADPH + H+

Protein in Panicum virgatum: D2IX40, D2IX45 [Escamilla-Trevino 2009]
Natural substrates and products in Panicum virgatum: 4-coumaroyl-CoA + NADPH + H+ <=> 4-coumaroylaldehyde + CoA + NADP+ [Escamilla-Trevino 2009]; 4-coumaroyl-CoA + NADPH + H+ <=> 4-coumaroylaldehyde + CoA + NADP+ (preferenced substrate) [Escamilla-Trevino 2009]; 5-hydroxyferuloyl-CoA + NADPH + H+ <=> 5-hydroxyferulic aldehyde + CoA + NADP+ [Escamilla-Trevino 2009]; caffeoyl-CoA + NADPH + H+ <=> caffeolylaldehyde + CoA + NADP+ [Escamilla-Trevino 2009]; caffeoyl-CoA + NADPH + H+ <=> caffeolylaldehyde + CoA + NADP+ (preferenced substrate) [Escamilla-Trevino 2009]; feruloyl-CoA + NADPH + H+ <=> coniferaldehyde + CoA + NADP+ [Escamilla-Trevino 2009]; feruloyl-CoA + NADPH + H+ <=> coniferaldehyde + CoA + NADP+ (preferred substrate) [Escamilla-Trevino 2009]; based on its properties and expression pattern, PvCCR1 is probably associated with lignin biosynthesis during plant development and is therefore a target for the engineering of improved biomass, whereas PvCCR2 may function in defense [Escamilla-Trevino 2009]; PvCCR1 is probably associated with lignin biosynthesis during plant development [Escamilla-Trevino 2009]; sinapoyl-CoA + NADPH + H+ <=> sinapaldehyde + CoA + NADP+ (very low efficiency) [Escamilla-Trevino 2009]
Inhibitors (-) in Panicum virgatum: 5-hydroxyferuloyl-CoA (substrate inhibition at high concentration above 60 microM; substrate inhibition at high concentration above 60 microM) [Escamilla-Trevino 2009]; feruloyl-CoA (substrate inhibition at high concentration above 60 microM; substrate inhibition at high concentration above 60 microM) [Escamilla-Trevino 2009]
KM in Panicum virgatum: 0.0254 mM for feruloyl-CoA (100 mM sodium/potassium phosphate buffer pH 6.3, 250 mM NADPH) [Escamilla-Trevino 2009]; 0.0296 mM for caffeoyl-CoA (100 mM sodium/potassium phosphate buffer pH 6.3, 250 mM NADPH) [Escamilla-Trevino 2009]; 0.0316 mM for 4-coumaroyl-CoA (100 mM sodium/potassium phosphate buffer pH 6.3, 250 mM NADPH) [Escamilla-Trevino 2009]; 0.0376 mM for caffeoyl-CoA (100 mM sodium/potassium phosphate buffer pH 6.3, 250 mM NADPH) [Escamilla-Trevino 2009]; 0.047 mM for feruloyl-CoA (100 mM sodium/potassium phosphate buffer pH 6.3, 250 mM NADPH) [Escamilla-Trevino 2009]; 0.0548 mM for sinapoyl-CoA (100 mM sodium/potassium phosphate buffer pH 6.3, 250 mM NADPH) [Escamilla-Trevino 2009]; 0.0565 mM for sinapoyl-CoA (100 mM sodium/potassium phosphate buffer pH 6.3, 250 mM NADPH) [Escamilla-Trevino 2009]; 0.0572 mM for 4-coumaroyl-CoA (100 mM sodium/potassium phosphate buffer pH 6.3, 250 mM NADPH) [Escamilla-Trevino 2009]
kcat in Panicum virgatum: 0.013 s-1 for sinapoyl-CoA (100 mM sodium/potassium phosphate buffer pH 6.3, 250 mM NADPH) [Escamilla-Trevino 2009]; 0.063 s-1 for feruloyl-CoA (100 mM sodium/potassium phosphate buffer pH 6.3, 250 mM NADPH) [Escamilla-Trevino 2009]; 0.162 s-1 for caffeoyl-CoA (100 mM sodium/potassium phosphate buffer pH 6.3, 250 mM NADPH) [Escamilla-Trevino 2009]; 0.188 s-1 for 4-coumaroyl-CoA (100 mM sodium/potassium phosphate buffer pH 6.3, 250 mM NADPH) [Escamilla-Trevino 2009]; 0.2 s-1 for sinapoyl-CoA (100 mM sodium/potassium phosphate buffer pH 6.3, 250 mM NADPH) [Escamilla-Trevino 2009]; 0.23 s-1 for caffeoyl-CoA (100 mM sodium/potassium phosphate buffer pH 6.3, 250 mM NADPH) [Escamilla-Trevino 2009]; 0.32 s-1 for 4-coumaroyl-CoA (100 mM sodium/potassium phosphate buffer pH 6.3, 250 mM NADPH) [Escamilla-Trevino 2009]; 2.01 s-1 for feruloyl-CoA (100 mM sodium/potassium phosphate buffer pH 6.3, 250 mM NADPH) [Escamilla-Trevino 2009]
Source tissue in Panicum virgatum: internode [Escamilla-Trevino 2009]; leaf [Escamilla-Trevino 2009]; node [Escamilla-Trevino 2009]; seedling (Alamo cultivar) [Escamilla-Trevino 2009]; stem [Escamilla-Trevino 2009]
Molecular weight in Panicum virgatum: 37880 Da (predicted) [Escamilla-Trevino 2009]; 39040 Da (predicted) [Escamilla-Trevino 2009]
pH optimum in Panicum virgatum: 6.3 (assay at) [Escamilla-Trevino 2009]
Temperature optimum in Panicum virgatum: 30 °C (assay at) [Escamilla-Trevino 2009]
pI in Panicum virgatum: 6 (predicted) [Escamilla-Trevino 2009]; 6.6 (predicted) [Escamilla-Trevino 2009]
Cloning in Panicum virgatum: heterologous expression as His-tagged fusion protein in Escherichia coli [Escamilla-Trevino 2009]
Purification in Panicum virgatum: as His-tagged enzyme by means of Ni-NTA beads [Escamilla-Trevino 2009]
Names used in Panicum virgatum: CCR (ambiguous) [Escamilla-Trevino 2009]; cinnamoyl CoA reductase [Escamilla-Trevino 2009]; PvCCR1 [Escamilla-Trevino 2009]; PvCCR2 [Escamilla-Trevino 2009]

Protein in Triticum aestivum: LOC123103319 (Q4KUK8) [Ma 2005]; A8DNN6 (H4564 cultivar and C6001 cultivar) [Ma 2007]
Natural substrates and products in Triticum aestivum: cinnamaldehyde + CoA + NADP+ -> cinnamoyl-CoA + NADPH + H+ [Ma 2005]
Substrates and products in Triticum aestivum: 4-coumaroyl-CoA + NADPH + H+ -> 4-coumaraldehyde + CoA + NADP+ [Ma 2005]; 5-hydroxyferuloyl-CoA + NADPH + H+ -> 5-hydroxyconiferaldehyde + CoA + NADP+ [Ma 2005]; caffeoyl-CoA + NADPH + H+ -> caffealdehyde + CoA + NADP+ [Ma 2005, Ma 2007]; feruloyl-CoA + NADPH + H+ -> coniferaldehyde + CoA + NADP+ [Ma 2005]; sinapoyl-CoA + NADPH + H+ -> sinapaldehyde + CoA + NADP+ [Ma 2005, Ma 2007]; 5-hydroxyferuloyl-CoA + NADPH + H+ -> 5-hydroxyferulic aldehyde + CoA + NADP+ [Ma 2007]; feruloyl-CoA + NADPH + H+ -> coniferaldehyde + CoA + NADP+ (best substrate, which indicates preferential biosynthesis of G-type lignin) [Ma 2007]
Cofactors in Triticum aestivum: NADPH [Ma 2005]
Activators (+) in Triticum aestivum: CCR enzyme activity is increased progressively along with lignin biosynthesis and stem maturity. During stem development, CCR1 mRNA levels remain high at elongation, heading, and milky stages in the wheat H4564 cultivar. High CCR1 mRNA levels and high CCR enzyme activity in wheat stem are correlated with a higher Klason lignin content and greater stem mechanical strength in the H4564 cultivar. Escherichia coli BL21(DE3) and BL21(DE3)pLysS strains produce a much higher amount of CCR1 protein compared with the RIL and RP strains [Ma 2007]
Inhibitors (-) in Triticum aestivum: CCR enzyme activity declines dramatically at the heading and milky stages in stems of the C6001 cultivar [Ma 2007]
KM in Triticum aestivum: 0.023 mM for feruloyl-CoA [Ma 2005]; 0.0346 mM for 5-hydroxyferuloyl-CoA [Ma 2005]; 0.0366 mM for sinapoyl-CoA [Ma 2005]; 0.0397 mM for 4-coumaroyl-CoA [Ma 2005]; 0.061 mM for caffeoyl-CoA [Ma 2005]; 0.01437 mM for caffeoyl-CoA [Ma 2007]; 0.06006 mM for sinapoyl-CoA [Ma 2007]; 0.07697 mM for feruloyl-CoA [Ma 2007]; 0.1824 mM for 5-hydroxyferuloyl-CoA [Ma 2007]
Source tissue in Triticum aestivum: leaf [Ma 2005]; root [Ma 2005]; stem [Ma 2005]; leaf (lower expression) [Ma 2007]; undetectable expression in roots [Ma 2007]; stem (highly expressed) [Ma 2007]
Subunits in Triticum aestivum: x * 43000, SDS-PAGE [Ma 2007]
Molecular weight in Triticum aestivum: 39420 Da (calculated molecular mass) [Ma 2005]; 50000 Da (SDS-PAGE) [Ma 2005]; 43000 Da (x * 43000, SDS-PAGE) [Ma 2007]
Cloning in Triticum aestivum: specific PCR product is cloned into the pGEM-T Easy vector, as an expression vector for Escherichia coli, pET28a is used [Ma 2005]; cloned into the pET-29b vector and expressed in Escherichia coli strains BL21(DE3), BL21(DE3)pLysS, RIL, and RP [Ma 2007]
Purification in Triticum aestivum: using Ni-NTA His-Bind resin [Ma 2005]; by gel filtration, to homogeneity [Ma 2007]
Application in Triticum aestivum: CCR1 is present as a single-copy gene in the wheat genome. It groups together with other monocot CCR sequences while it diverges from CCR2. It may be involved in the regulation of lignin biosynthesis during stem maturity and may contribute to stem strength support in wheat [Ma 2007]
Names used in Triticum aestivum: CCR (ambiguous) [Ma 2005]; cinnamoyl-CoA reductase [Ma 2005]; Ta-CCR2 [Ma 2005]; CCR1 [Ma 2007]

Protein in Populus tremuloides: Q9M631 [Li 2005]
Natural substrates and products in Populus tremuloides: cinnamaldehyde + CoA + NADP+ -> cinnamoyl-CoA + NADPH + H+ [Li 2005]
Substrates and products in Populus tremuloides: 5-hydroxyferuloyl-CoA + NADPH + H+ -> 5-hydroxyconiferaldehyde + CoA + NADP+ [Li 2005]; caffeoyl-CoA + NADPH + H+ -> caffealdehyde + CoA + NADP+ [Li 2005]; feruloyl-CoA + NADPH + H+ -> coniferaldehyde + CoA + NADP+ [Li 2005]; p-coumaroyl-CoA + NADPH + H+ -> p-coumaraldehyde + CoA + NADP+ [Li 2005]; sinapoyl-CoA + NADPH + H+ -> sinapaldehyde + CoA + NADP+ [Li 2005]
Cofactors in Populus tremuloides: NADPH [Li 2005]
Inhibitors (-) in Populus tremuloides: 5-hydroxyferuloyl-CoA (competitive inhibitor) [Li 2005]; caffeoyl-CoA (competitive inhibitor) [Li 2005]; feruloyl-CoA (competitive inhibitor) [Li 2005]; sinapoyl-CoA (competitive inhibitor) [Li 2005]
Ki in Populus tremuloides: 0.0063 mM for feruloyl-CoA (competitive inhibition of feruloyl-CoA on the 5-hydroxyferuloyl-CoA reaction) [Li 2005]; 0.0066 mM for feruloyl-CoA (competitive inhibition of feruloyl-CoA on the sinapoyl-CoA reaction) [Li 2005]; 0.0083 mM for feruloyl-CoA (competitive inhibition of feruloyl-CoA on the caffeoyl-CoA reaction) [Li 2005]; 0.0153 mM for caffeoyl-CoA (competitive inhibition of caffeoyl-CoA on the feruloyl-CoA reaction) [Li 2005]; 0.0157 mM for 5-hydroxyferuloyl-CoA (competitive inhibition of 5-hydroxyferuloyl-CoA on the feruloyl-CoA reaction) [Li 2005]; 0.02 mM for sinapoyl-CoA (competitive inhibition of sinapoyl-CoA on the feruloyl-CoA reaction) [Li 2005]
KM in Populus tremuloides: 0.0137 mM for feruloyl-CoA [Li 2005]; 0.0763 mM for caffeoyl-CoA [Li 2005]; 0.099 mM for 5-hydroxyferuloyl-CoA [Li 2005]; 0.1045 mM for sinapoyl-CoA [Li 2005]
kcat in Populus tremuloides: 0.7 s-1 for caffeoyl-CoA [Li 2005]; 4.9 s-1 for 5-hydroxyferuloyl-CoA [Li 2005]; 5.3 s-1 for sinapoyl-CoA [Li 2005]; 7.8 s-1 for feruloyl-CoA [Li 2005]
Specific activity in Populus tremuloides: 0.01 µmol/min/mg (feruloyl-CoA as a substrate at pH 7.0) [Li 2005]; 0.02 µmol/min/mg (feruloyl-CoA as a substrate at pH 6.5) [Li 2005]; 0.1 µmol/min/mg (feruloyl-CoA as a substrate at pH 5.0) [Li 2005]; 0.12 µmol/min/mg (feruloyl-CoA as a substrate at pH 5.5) [Li 2005]; 0.14 µmol/min/mg (feruloyl-CoA as a substrate at pH 6.0) [Li 2005]
Source tissue in Populus tremuloides: xylem [Li 2005]
pH optimum in Populus tremuloides: 6 (activity assay, feruloyl-CoA as substrate) [Li 2005]
pH range in Populus tremuloides: 5-6.5 (when the pH is above 6.5, the activity becomes negligible, feruloyl-CoA as substrate) [Li 2005]
Cloning in Populus tremuloides: into the pET41a+ and pET23b+ vector for expression in Escherichia coli BL21DE3 cells [Li 2005]
Purification in Populus tremuloides: CCR protein is purified using a Bug-Buster GSTclosed circleBind purification kit, and the fused tag is cleaved and removed using the Enterokinase Cleavage capture kit [Li 2005]
Names used in Populus tremuloides: CCR (ambiguous) [Li 2005]; cinnamoyl-Co-enzyme A reductase [Li 2005]; cinnamoyl-CoA reductase [Li 2005]; PtCCR [Li 2005]

Protein in Fragaria x ananassa: J7II91 (Fragaria chiloensis x Fragaria virginiana, cv. Elsanta) [Yeh 2014]
Natural substrates and products in Fragaria x ananassa: 4-coumaroyl-CoA + NADPH + H+ <=> 4-coumaraldehyde + CoA + NADP+ [Yeh 2014]; caffeoyl-CoA + NADPH + H+ <=> caffealdehyde + CoA + NADP+ [Yeh 2014]; cinnamoyl-CoA + NADPH + H+ <=> cinnamaldehyde + CoA + NADP+ [Yeh 2014]; feruloyl-CoA + NADPH + H+ <=> coniferaldehyde + CoA + NADP+ [Yeh 2014]; sinapoyl-CoA + NADPH + H+ <=> sinapaldehyde + CoA + NADP+ [Yeh 2014]
Substrates and products in Fragaria x ananassa: 4-coumaroyl-CoA + NADPH + H+ <=> 4-coumaraldehyde + CoA + NADP+ (low activity) [Yeh 2014]; caffeoyl-CoA + NADPH + H+ <=> caffealdehyde + CoA + NADP+ (low activity) [Yeh 2014]; feruloyl-CoA + NADPH + H+ <=> coniferaldehyde + CoA + NADP+ (highly preferred substrate) [Yeh 2014]; enzymatic assays with aGST-FaCCR reaction containing a mixture of equal molar amounts of three substrates (caffeoyl-, 4-coumaroyl-, and feruloyl-CoA), yield three major peaks that are identified as caffeic aldehyde (3,4-dihydroxycinnamaldehyde), 4-coumaraldehyde, and coniferaldehyde, respectively [Yeh 2014]
Cofactors in Fragaria x ananassa: NADP+ [Yeh 2014]; NADPH [Yeh 2014]
KM in Fragaria x ananassa: Michaelis-Menten kinetics [Yeh 2014]; 0.0161 mM for feruloyl-CoA (pH 6.0, 25°C, recombinant GST-tagged enzyme) [Yeh 2014]; 0.0248 mM for 4-coumaroyl-CoA (pH 6.0, 25°C, recombinant GST-tagged enzyme) [Yeh 2014]; 0.0255 mM for caffeoyl-CoA (pH 6.0, 25°C, recombinant GST-tagged enzyme) [Yeh 2014]
kcat in Fragaria x ananassa: 0.0000265 s-1 for 4-coumaroyl-CoA (pH 6.0, 25°C, recombinant GST-tagged enzyme) [Yeh 2014]; 0.0000293 s-1 for caffeoyl-CoA (pH 6.0, 25°C, recombinant GST-tagged enzyme) [Yeh 2014]; 0.00234 s-1 for feruloyl-CoA (pH 6.0, 25°C, recombinant GST-tagged enzyme) [Yeh 2014]
kcat/KM in Fragaria x ananassa: 0.00107 mM-1 s-1 for 4-coumaroyl-CoA (pH 6.0, 25°C, recombinant GST-tagged enzyme) [Yeh 2014]; 0.00115 mM-1 s-1 for caffeoyl-CoA (pH 6.0, 25°C, recombinant GST-tagged enzyme) [Yeh 2014]; 0.145 mM-1 s-1 for feruloyl-CoA (pH 6.0, 25°C, recombinant GST-tagged enzyme) [Yeh 2014]
Function in Fragaria x ananassa: malfunction (levels of G-monomers are considerably reduced in FaCCR-silenced fruits. Phenotypic analysis shows that the texture of the fruits injected with different FaCCR constructs is more solid than that of the untreated fruits , but up- or downregulation of the enzyme does not alter the red color and appearance of the fruits) [Yeh 2014]; metabolism (the enzyme is involved in the lignin biosynthesis pathway) [Yeh 2014]
Expression in Fragaria x ananassa: no significant induction of FaCCR gene in the fruits exposed to Agrobacterium, ascompared to control fruits during 4 days. The expression level can even be reduced upon agroinfiltration [Yeh 2014]
Source tissue in Fragaria x ananassa: flower (very low enzyme expression) [Yeh 2014]; fruit (strong enzyme expression in turning and red ripe fruits. The CCR gene shows higher expression levels in varieties that produce fruits with soft tissue) [Yeh 2014]; leaf (very low enzyme expression) [Yeh 2014]; relative expression profiles of monolignol biosynthesis genes in vegetative tissues, flowers, and fruit developmental stages of Fragaria ananassa cv.Elsanta [Yeh 2014]; root (low enzyme expression) [Yeh 2014]; runner (low enzyme expression) [Yeh 2014]; stem (low enzyme expression) [Yeh 2014]
Variants in Fragaria x ananassa: gene expression level and enzymatic activity of FaCCR are efficiently suppressed through RNAi in FaCCR-silenced strawberries. Levels of G-monomers are considerably reduced in FaCCR-silenced fruits. The ihpRNA-FaCCR construct shows sequence-specific interference with homolo-gous FaCCR expression in the fruits, phenotype, overview [Yeh 2014]
pH optimum in Fragaria x ananassa: 6 (assay at) [Yeh 2014]
Temperature optimum in Fragaria x ananassa: 25 °C (assay at) [Yeh 2014]
Cloning in Fragaria x ananassa: gene FaCCR, DNA and amino acid sequence determination and analysis, recombinant expression of GST-tagged enzyme in Escherichia coli strain BL21(DE3)pLysS [Yeh 2014]
Names used in Fragaria x ananassa: CCR [Yeh 2014]; cinnamoyl-CoA reductase [Yeh 2014]; FaCCR [Yeh 2014]

Protein in Glycine max: L. var. Mandarin, soybean [Wengenmayer 1976, Luderitz 1981]
Substrates and products in Glycine max: 5-hydroxyferuloyl-CoA + NADPH + H+ -> 5-hydroxyferulic aldehyde + CoA + NADP+ (i.e. 4,5-dihydroxy-3-methoxycinnamoyl-CoA) [Wengenmayer 1976]; caffeoyl-CoA + NADPH -> caffeic aldehyde + CoA + NADP+ [Wengenmayer 1976]; cinnamoyl-CoA + NADPH -> cinnamaldehyde + CoA + NADP+ [Wengenmayer 1976, Luderitz 1981]; feruloyl-CoA + NADPH -> ferulic aldehyde + CoA + NADP+ [Wengenmayer 1976]; p-coumaroyl-CoA + NADPH -> p-coumaric aldehyde + CoA + NADP+ [Wengenmayer 1976]; sinapoyl-CoA + NADPH -> sinapic aldehyde + CoA + NADP+ [Wengenmayer 1976, Luderitz 1981]; feruloyl-CoA + NADPH <=> ferulic aldehyde + CoA + NADP+ [Luderitz 1981]; p-coumaroyl-CoA + NADPH -> p-coumaric aldehyde + CoA + NADP+ (i.e. p-hydroxycinnamoyl-CoA, poor substrate) [Luderitz 1981]
Cofactors in Glycine max: NADP+ [Wengenmayer 1976, Luderitz 1981]
Inhibitors (-) in Glycine max: 4-chloromercuribenzoate (0.01 mM, 50% inhibition) [Wengenmayer 1976]; CoASH (product inhibition) [Wengenmayer 1976]; iodoacetamide (1 mM, 50% inhibition) [Wengenmayer 1976]; NADP+ (product inhibition) [Wengenmayer 1976]
KM in Glycine max: 0.028 mM for NADPH (cosubstrate feruloyl-CoA) [Wengenmayer 1976]; 0.05 mM for 5-hydroxyferuloyl-CoA [Wengenmayer 1976]; 0.073 mM for feruloyl-CoA [Wengenmayer 1976]; 0.1 mM for p-Coumaroyl-CoA [Wengenmayer 1976]; 0.12 mM for NADPH (cosubstrate sinapoyl-CoA) [Wengenmayer 1976]; 0.2 mM for caffeoyl-CoA [Wengenmayer 1976]; 0.29 mM for NADPH (cosubstrate p-coumaroyl-CoA) [Wengenmayer 1976]; 0.4 mM for sinapoyl-CoA [Wengenmayer 1976]; 0.9 mM for cinnamoyl-CoA [Wengenmayer 1976]
Specific activity in Glycine max: 16.2 µmol/min/mg [Wengenmayer 1976]; 84.07 µmol/min/mg [Luderitz 1981]
Source tissue in Glycine max: cell culture [Wengenmayer 1976, Luderitz 1981]
Subunits in Glycine max: monomer (1 * 36000 SDS-PAGE) [Wengenmayer 1976, Luderitz 1981]
Molecular weight in Glycine max: 36000 Da (1 * 36000 SDS-PAGE) [Wengenmayer 1976]; 38000 Da (gel filtration) [Wengenmayer 1976]; 36000 Da (SDS slab-gel electrophoresis) [Luderitz 1981]
pH optimum in Glycine max: 6-6.2 [Wengenmayer 1976]
pH range in Glycine max: 5.4-8 (pH 5.4: about 10% of activity maximum, pH 8.0: about 15% of activity maximum) [Wengenmayer 1976]
Temperature optimum in Glycine max: 30 °C (assay at) [Wengenmayer 1976]
pH stability in Glycine max: 7 (30°C, 30 min, most stable around) [Wengenmayer 1976]
Stability in Glycine max: 2-mercaptoethanol: stabilizes , only stable in presence of [Wengenmayer 1976, Luderitz 1981]; ethyleneglycol, 15%, stabilizes [Wengenmayer 1976, Luderitz 1981]
Storage in Glycine max: -20°C, 100 mM Tris-HCl buffer, pH 7.5, 10% ethyleneglycol, several weeks [Wengenmayer 1976]

Protein in Hibiscus cannabinus: ccr (D9ZKR8) [Ghosh 2015]; A0A023HHB5, ccr (D9ZKR8) [Ghosh 2014]
Natural substrates and products in Hibiscus cannabinus: 4-coumaroyl-CoA + NADPH + H+ -> 4-coumaraldehyde + CoA + NADP+ [Ghosh 2014]; feruloyl-CoA + NADPH + H+ -> coniferaldehyde + CoA + NADP+ [Ghosh 2014]
Cofactors in Hibiscus cannabinus: NADPH (the enzyme contains a conserved NAD(P) binding domain VTGAGGFIASWMVKLLLEKGY) [Ghosh 2015]; NADPH [Ghosh 2014]
Function in Hibiscus cannabinus: evolution (phylogenetic analysis shows that HcCCR1 is more closely related to HcCCR2 and Arabidopsis thaliana AtCCR proteins than CCR-like proteins. HcCCR1 and HcCCR2 are encoded onto two different genes) [Ghosh 2015]; the HcCCR1 protein contains a conserved NWYCYGK catalytic domain at the N-terminal region of the HcCCR1 protein [Ghosh 2015]; malfunction (AtCCR2 expression is increased in Arabidopsis ccr1 mutant and function is partly compensated) [Ghosh 2014]; metabolism (the enzyme is involved in the Monolignol biosynthetic pathway in dicotyledonous angiosperms, pathway overview) [Ghosh 2014]
Expression in Hibiscus cannabinus: down-regulated (the enzyme is first transiently downregulated by methyljasmonate and abscisic acid, after 12 h is becomes transiently upregulated) [Ghosh 2015]; the HcCCR1 gene is modulated by different external stresses, overview [Ghosh 2015]; up-regulated (gene expression analysis reveals that HcCCR1 is highly upregulated in mature leaves of 16-week-old plants. The enzyme expression is also transiently upregulated by cold and drought, as well as salt (NaCl) treatment. The enzyme is first transiently downregulated by methyljasmonate and abscisic acid, after 12 h is becomes transiently upregulated. The enzyme is permantly upregulated by H2O2 for more than 48 h) [Ghosh 2015]; developmental- and stress-mediated expression of cinnamoyl-CoA reductase in Hibiscus cannabinus. HcCCR2 is expressed differentially in response to various stresses, and the highest expression is observed by drought and NaCl treatments [Ghosh 2014]; developmental- and stress-mediated expression of cinnamoyl-CoA reductase in Hibiscus cannabinus. HcCCR2 is expressed differentially in response to various stresses, and the highest expression is observed by drought and NaCl treatments, transcript expression patterns of HcCCR2 in response to various abiotic stresses, overview [Ghosh 2014]; up-regulated (the enzyme expression is induced upon stress by salt, drought, abscisic acid, and wounding, as well as by cold, H2O2, methyljasmonate, and salicylic acid) [Ghosh 2014]
Localisation in Hibiscus cannabinus: cytosol (HcCCR1 does not contain any transmembrane helices and is therefore assumed to be localized in cytosol) [Ghosh 2015]
Source tissue in Hibiscus cannabinus: flower [Ghosh 2015, Ghosh 2014]; leaf (gene expression analysis reveals that HcCCR1 is highly upregulated in mature leaves of 16-week-old plants) [Ghosh 2015]; petiole [Ghosh 2015, Ghosh 2014]; stem (HcCCR1 shows a lower expression in 2-week-old stems, is sharply upregulated at 4 weeks, and is then gradually downregulated. Transcript expression patterns of HcCCR1 in various tissues and organs during developmental stages, overview) [Ghosh 2015]; leaf (young leaf, immature leaf, and mature leaf) [Ghosh 2014]; root [Ghosh 2014]; seedling [Ghosh 2014]; stem [Ghosh 2014]
Post-translational modification in Hibiscus cannabinus: lipoprotein (the HcCCR1 protein contains a palmitoylation site in the HcCCR1 protein) [Ghosh 2015]
Subunits in Hibiscus cannabinus: x * 37100, about, sequence calculation [Ghosh 2015]; x * 37370, about, sequence calculation [Ghosh 2014]; the enzyme contains two highly conserved motifs:NAD(P) binding domain (VTGAGGFIASWMVKLLLEKGY) at N-terminal and probable catalytic domain (NWYCYGK) [Ghosh 2014]
pI in Hibiscus cannabinus: 6.27 (sequence calculation) [Ghosh 2014]
Cloning in Hibiscus cannabinus: gene HcCCR1, sequence comparisons and phylogenetic analysis, quantitative gene expression analysis [Ghosh 2015]; gene CCR, sequence comparisons and phylogenetic analysis [Ghosh 2014]
Names used in Hibiscus cannabinus: CCR1 [Ghosh 2015]; HcCCR1 [Ghosh 2015, Ghosh 2014]; CCR [Ghosh 2014]; HcCCR2 [Ghosh 2014]

Protein in Medicago truncatula: studied in [Zhou 2010]; CCR2 (G7JEE5) [Pan 2014]
Natural substrates and products in Medicago truncatula: 5-hydroxyferuloyl-CoA + NADPH + H+ -> 5-hydroxyconiferaldehyde + CoA + NADP+ [Zhou 2010]; caffeoyl-CoA + NADPH + H+ <=> caffealdehyde + CoA + NADP+ (preferred substrate for isoform CCR2) [Zhou 2010]; coumaroyl-CoA + NADPH + H+ -> coumaric aldehyde + CoA + NADP+ (preferred substrate for isoform CCR2) [Zhou 2010]; feruloyl-CoA + NADPH + H+ -> coniferaldehyde + CoA + NADP+ (preferred substrate for isoform CCR1) [Zhou 2010]; sinapoyl-CoA + NADPH + H+ -> sinapaldehyde + CoA + NADP+ [Zhou 2010]; 4-coumaroyl-CoA + NADPH + H+ <=> 4-coumaraldehyde + CoA + NADP+ [Pan 2014]; caffeoyl-CoA + NADPH + H+ <=> caffealdehyde + CoA + NADP+ [Pan 2014]; cinnamoyl-CoA + NADPH + H+ <=> cinnamaldehyde + CoA + NADP+ [Pan 2014]; feruloyl-CoA + NADPH + H+ <=> coniferaldehyde + CoA + NADP+ [Pan 2014]; sinapoyl-CoA + NADPH + H+ <=> sinapaldehyde + CoA + NADP+ [Pan 2014]
Substrates and products in Medicago truncatula: caffeoyl-CoA + NADPH + H+ <=> caffealdehyde + CoA + NADP+ (low activity) [Pan 2014]; feruloyl-CoA + NADPH + H+ <=> coniferaldehyde + CoA + NADP+ (preferred substrate for isozyme CCR1) [Pan 2014]; isozyme CCR1 also exhibits the highest turnover number with feruloyl-CoA and low activity with caffeoyl-CoA, while isozyme CCR2 prefers caffeoyl- and 4-coumaroyl-CoAs [Pan 2014]; isozyme CCR2 also exhibits the highest turnover number with feruloyl-CoA and low activity with caffeoyl-CoA, while isozyme CCR2 prefers caffeoyl- and 4-coumaroyl-CoAs [Pan 2014]
Cofactors in Medicago truncatula: NADPH [Zhou 2010, Pan 2014]; NADP+ [Pan 2014]; NADP+ (binding structure analysis. Structural comparisons of the NADP+-complexed form of Ph-CCR1 with the apo forms of both Ph-CCR1 and Medicago trunculata Mt-CCR2 reveals a number of adjustments that are localized to polypeptide chain segments surrounding the central cleft and are undoubtedly a direct consequence of NADP+ binding) [Pan 2014]
Function in Medicago truncatula: malfunction (Ccr1 knockout mutants exhibit a dramatic decrease in S lignin in vascular tissue) [Zhou 2010]; metabolism (cinnamoyl-CoA reductase and cinnamyl-alcohol dehydrogenase are key enzymes of monolignol biosynthesis. It is likely that Mt-CCR1 is the major CCR isozyme involved in lignin biosynthesis, and Mt-CCR2 is proposed to be involved in an alternative route for S lignin biosynthesis in Medicago truncatula) [Pan 2014]; structural comparisons of various liganded and unliganded forms of cinnamoyl-CoA reductase, CCR, and CAD2, cinnamyl alcohol dehydrogenase, overview [Pan 2014]
Expression in Medicago truncatula: up-regulated (knockout of caffeoyl CoA 3-O-methyltransferase up-regulates isoform CCR2) [Zhou 2010]
Thermal stability in Medicago truncatula: CCR1 melting temperature is 35°C in absence of ligands and 42-47 in presence of ligands, effect of added ligands, NADP+ and CoA, on melting temperature of Medicago truncatula CCR2 isozyme, overview [Pan 2014]
Cloning in Medicago truncatula: expressed in Escherichia coli BL21 (DE34) cells [Zhou 2010]
Application in Medicago truncatula: biotechnology (potential exploitation of rationally engineered forms of CCR and CAD2 for the targeted modification of monolignol composition in transgenic plants) [Pan 2014]; synthesis (potential exploitation of rationally engineered forms of CCR and CAD2 for the targeted modification of monolignol composition in transgenic plants) [Pan 2014]
Names used in Medicago truncatula: CCR1 (isoform) [Zhou 2010]; CCR2 (isoform) [Zhou 2010]; cinnamoyl CoA reductase [Zhou 2010]; CCR [Pan 2014]; CCR1 [Pan 2014]; CCR2 [Pan 2014]; cinnamoyl-CoA reductase1 [Pan 2014]; cinnamoyl-CoA reductase2 [Pan 2014]

Protein in Petunia x hybrida: CCR1 (A0A059TC02) [Pan 2014]
Natural substrates and products in Petunia x hybrida: 4-coumaroyl-CoA + NADPH + H+ <=> 4-coumaraldehyde + CoA + NADP+ [Pan 2014]; feruloyl-CoA + NADPH + H+ <=> coniferaldehyde + CoA + NADP+ [Pan 2014]; sinapoyl-CoA + NADPH + H+ <=> sinapaldehyde + CoA + NADP+ [Pan 2014]
Substrates and products in Petunia x hybrida: feruloyl-CoA + NADPH + H+ <=> coniferaldehyde + CoA + NADP+ (best substrate) [Pan 2014]; Ph-CCR1 is most active with feruloyl-CoA, followed by sinapoyl-CoA and 4-coumaroyl-CoA (relative to feruloyl-CoA, 65.4 and 21.6% activity, respectively), and only sparingly active with caffeoyl-CoA and benzoyl-CoA (below 1% activity). Ph-CCR1 exhibits the greatest catalytic efficiency (kcat/Km) with feruloyl-CoA and sinapoyl-CoA [Pan 2014]
Cofactors in Petunia x hybrida: NADP+ (binding structure analysis. Structural comparisons of the NADP+-complexed form of Ph-CCR1 with the apo forms of both Ph-CCR1 and Medicago trunculata Mt-CCR2 reveals a number of adjustments that are localized to polypeptide chain segments surrounding the central cleft and are undoubtedly a direct consequence of NADP+ binding) [Pan 2014]; NADPH [Pan 2014]
KM in Petunia x hybrida: 0.2086 mM for 4-coumaroyl-CoA (recombinant isozyme CCR1, pH 6.0, 25°C) [Pan 2014]; 0.2703 mM for sinapoyl-CoA (recombinant isozyme CCR1, pH 6.0, 25°C) [Pan 2014]; 0.3076 mM for feruloyl-CoA (recombinant isozyme CCR1, pH 6.0, 25°C) [Pan 2014]
kcat in Petunia x hybrida: 1.2 s-1 for 4-coumaroyl-CoA (recombinant isozyme CCR1, pH 6.0, 25°C) [Pan 2014]; 3.4 s-1 for sinapoyl-CoA (recombinant isozyme CCR1, pH 6.0, 25°C) [Pan 2014]; 5.8 s-1 for feruloyl-CoA (recombinant isozyme CCR1, pH 6.0, 25°C) [Pan 2014]
kcat/KM in Petunia x hybrida: 6 mM-1 s-1 for 4-coumaroyl-CoA (recombinant isozyme CCR1, pH 6.0, 25°C) [Pan 2014]; 12.6 mM-1 s-1 for sinapoyl-CoA (recombinant isozyme CCR1, pH 6.0, 25°C) [Pan 2014]; 18.7 mM-1 s-1 for feruloyl-CoA (recombinant isozyme CCR1, pH 6.0, 25°C) [Pan 2014]
Function in Petunia x hybrida: metabolism (cinnamoyl-CoA reductase and cinnamyl-alcohol dehydrogenase are key enzymes of monolignol biosynthesis) [Pan 2014]; structural comparisons of various liganded and unliganded forms of cinnamoyl-CoA reductase, CCR, and CAD2, cinnamyl alcohol dehydrogenase, overview. The location of the nicotinamide ring in Ph-CCR1, at the end of a deep cleft, consequently dictates that the hydroxycinnamoyl-CoA substrate is bound with a U-shaped conformation and mostly likely with the phenylpropenyl moiety accommodated within the deepest part of the cleft and the CoA portion folded over and occupying the cleft's outer region. The Ph-CCR1 binding pocket for the phenolic ring is formed by several aliphatic side chains (Ile124, Gly125, Val185, Leu186, and Ala220) and is capped by Tyr284, which is suitably positioned to form a hydrogen bond with the substrate's phenolic (C4) hydroxyl group, importance for CCR of interactions with the 4-hydroxyl group of the ligand's phenolic ring. Substrate binding structure, overview [Pan 2014]
pH optimum in Petunia x hybrida: 6 [Pan 2014]
Temperature optimum in Petunia x hybrida: 25 °C (assay at) [Pan 2014]
Thermal stability in Petunia x hybrida: CCR1 melting temperature is 33°C in absence of ligands and 43-45 in presence of ligands, effect of added ligands, NADP+ and CoA, on melting temperature of Petunia hybrida CCR1 isozyme, overview [Pan 2014]
Cloning in Petunia x hybrida: gene CCR1, recombinant expression of His6-tagged enzyme in Escherichia coli [Pan 2014]
Purification in Petunia x hybrida: recombinant His6-tagged enzyme from Escherichia coli by nickel affinity chromatography and gel filtration [Pan 2014]
Application in Petunia x hybrida: biotechnology (potential exploitation of rationally engineered forms of CCR and CAD2 for the targeted modification of monolignol composition in transgenic plants) [Pan 2014]; synthesis (potential exploitation of rationally engineered forms of CCR and CAD2 for the targeted modification of monolignol composition in transgenic plants) [Pan 2014]
Names used in Petunia x hybrida: CCR [Pan 2014]; CCR1 [Pan 2014]; cinnamoyl-CoA reductase1 [Pan 2014]; Ph-CCR1 [Pan 2014]

References:
[Wengenmayer 1976] Wengenmayer, H.; Ebel, J.; Grisebach, H. Enzymic synthesis of lignin precursors. Purification and properties of a cinnamoyl-CoA: NADPH reductase from cell suspension cultures of soybean (Glycine max) (1976), Eur. J. Biochem., 65, 529-536.
[Luderitz 1981] Luderitz, T.; Grisebach, H. Enzymic synthesis of lignin precursors. Comparison of cinnamoyl-CoA reductase and cinnamyl alcohol:NADP+ dehydrogenase from spruce (Picea abies L.) and soybean (Glycine max L.) (1981), Eur. J. Biochem., 119, 115-124.
[Ma 2005] Ma, Q.H.; Tian, B. Biochemical characterization of a cinnamoyl-CoA reductase from wheat (2005), Biol. Chem., 386, 553-560.
[Li 2005] Li, L.; Cheng, X.; Lu, S.; Nakatsubo, T.; Umezawa, T.; Chiang, V.L. Clarification of cinnamoyl co-enzyme A reductase catalysis in monolignol biosynthesis of Aspen (2005), Plant Cell Physiol., 46, 1073-1082.
[Ma 2007] Ma, Q.H. Characterization of a cinnamoyl-CoA reductase that is associated with stem development in wheat (2007), J. Exp. Bot., 58, 2011-2021.
[Escamilla-Trevino 2009] Escamilla-Trevino, L.L.; Shen, H.; Uppalapati, S.R.; Ray, T.; Tang, Y.; Hernandez, T.; Yin, Y.; Xu, Y.; Dixon, R.A. Switchgrass (Panicum virgatum) possesses a divergent family of cinnamoyl CoA reductases with distinct biochemical properties (2009), New Phytol., 185, 143-155.
[Zhou 2010] Zhou, R.; Jackson, L.; Shadle, G.; Nakashima, J.; Temple, S.; Chen, F.; Dixon, R.A. Distinct cinnamoyl CoA reductases involved in parallel routes to lignin in Medicago truncatula (2010), Proc. Natl. Acad. Sci. USA, 107, 17803-17808.
[Yeh 2014] Yeh, S.Y.; Huang, F.C.; Hoffmann, T.; Mayershofer, M.; Schwab, W. FaPOD27 functions in the metabolism of polyphenols in strawberry fruit (Fragaria sp.) (2014), Front. Plant Sci., 5, 518 .
[Ghosh 2015] Ghosh, R.; Choi, B.; Kim, J.; Jeong, M.; Mohanta, T.; Bae, H. Developmental- and stress-mediated expression analysis of cinnamoyl-CoA reductase 1 (CCR1) from Hibiscus cannabinus (2015), J. Plant Interact., 10, 158-166 .
[Pan 2014] Pan, H.; Zhou, R.; Louie, G.V.; Muehlemann, J.K.; Bomati, E.K.; Bowman, M.E.; Dudareva, N.; Dixon, R.A.; Noel, J.P.; Wang, X. Structural studies of cinnamoyl-CoA reductase and cinnamyl-alcohol dehydrogenase, key enzymes of monolignol biosynthesis (2014), Plant Cell, 26, 3709-3727 .
[Ghosh 2014] Ghosh, R.; Choi, B.; Cho, B.K.; Lim, H.S.; Park, S.U.; Bae, H.J.; Natarajan, S.; Bae, H. Characterization of developmental- and stress-mediated expression of cinnamoyl-CoA reductase in kenaf (Hibiscus cannabinus L.) (2014), ScientificWorldJournal, 2014, 601845 .